Reaction: L-Isoleucine + 2-Oxoglutarate <-> L-Glutamate + (S)-3-Methyl-2-oxopentanoate (SABIO-RK)
Pathways: 2-Oxocarboxylic acid metabolism; Biosynthesis of amino acids; Biosynthesis of secondary metabolites; Glucosinolate biosynthesis; Metabolic pathways; Valine, leucine and isoleucine biosynthesis; Valine, leucine and isoleucine degradation
KEGG Reaction: R02199
MetaNetX Reaction: MNXR96228
Rhea Reaction: 24801
MetaCyc Reaction: BRANCHED-CHAINAMINOTRANSFERILEU-RXN

Bacillus anthracis: branched-chain-amino-acid transaminase (EC 2.6.1.42), ilvE1 (Q81JD6). Source: Methionine regeneration and aminotransferases in Bacillus subtilis, Bacillus cereus, and Bacillus anthracis (PMID 12670965).
  - L-Isoleucine + 2-Oxoglutarate => L-Glutamate + (S)-3-Methyl-2-oxopentanoate; cofactor Pyridoxal phosphate; recombinant; pH 7.4, 37 °C; concentration(Pyridoxal phosphate) 5e-05 M, Km(L-Isoleucine) 0.00067 ± 0.00028 M, concentration(2-Oxoglutarate) 0.01 M, concentration(L-Isoleucine) 0.0001 to 0.01 M, Vmax 5.5e-06 ± 6.667e-07 mol s^-1 g^-1
Bacillus cereus: branched-chain-amino-acid transaminase (EC 2.6.1.42), ilvE (Q84CY6). Source: Methionine regeneration and aminotransferases in Bacillus subtilis, Bacillus cereus, and Bacillus anthracis (PMID 12670965).
  - 2-Oxoglutarate + L-Isoleucine => (S)-3-Methyl-2-oxopentanoate + L-Glutamate; cofactor Pyridoxal phosphate; recombinant; pH 7.4, 37 °C; concentration(L-Isoleucine) 0.0001 to 0.01 M, Vmax 1.05e-05 ± 1e-06 mol s^-1 g^-1, Km(L-Isoleucine) 0.00059 ± 0.00025 M, concentration(2-Oxoglutarate) 0.01 M, concentration(Pyridoxal phosphate) 5e-05 M
Bacillus subtilis: branched-chain-amino-acid transaminase (EC 2.6.1.42), ilvE (O31461). Source: Methionine regeneration and aminotransferases in Bacillus subtilis, Bacillus cereus, and Bacillus anthracis (PMID 12670965).
  - L-Isoleucine + 2-Oxoglutarate => (S)-3-Methyl-2-oxopentanoate + L-Glutamate; cofactor Pyridoxal phosphate; recombinant; pH 7.4, 37 °C; Km(L-Isoleucine) 0.00315 ± 0.00093 M, concentration(Pyridoxal phosphate) 5e-05 M, concentration(L-Isoleucine) 0.0001 to 0.01 M, concentration(2-Oxoglutarate) 0.01 M, Vmax 0.0002768 ± 3.333e-06 mol s^-1 g^-1
Bacillus subtilis: branched-chain-amino-acid transaminase (EC 2.6.1.42), ilvK (P39576). Source: Methionine regeneration and aminotransferases in Bacillus subtilis, Bacillus cereus, and Bacillus anthracis (PMID 12670965).
  - 2-Oxoglutarate + L-Isoleucine => L-Glutamate + (S)-3-Methyl-2-oxopentanoate; cofactor Pyridoxal phosphate; recombinant; pH 7.4, 37 °C; Km(L-Isoleucine) 0.00483 ± 0.00133 M, concentration(Pyridoxal phosphate) 5e-05 M, concentration(2-Oxoglutarate) 0.01 M, concentration(L-Isoleucine) 0.0001 to 0.01 M, Vmax 3.833e-06 ± 5e-07 mol s^-1 g^-1
Rattus norvegicus: branched-chain-amino-acid transaminase (EC 2.6.1.42).
  - 2-Oxoglutarate + L-Isoleucine => L-Glutamate + (S)-3-Methyl-2-oxopentanoate; rate law Ping Pong Bi Bi; pH 7.8, 37 °C; Km(2-Oxoglutarate) 0.00192 ± 0.00017 M, Km(L-Isoleucine) 0.00107 ± 0.0001 M, Vmax 0.001417 ± 6.667e-05 mol s^-1 g^-1, concentration(1,4-Dithiothreitol) 0.005 M, concentration(Pyridoxal phosphate) 5e-05 M
Rattus norvegicus: branched-chain-amino-acid transaminase (EC 2.6.1.42), Bcat1 (P54690). Source: Branched chain aminotransferase isoenzymes. Purification and characterization of the rat brain isoenzyme (PMID 8381418).
  - L-Isoleucine + 2-Oxoglutarate => (S)-3-Methyl-2-oxopentanoate + L-Glutamate; tissue brain; activated by 1,4-Dithiothreitol; cofactor Pyridoxal phosphate; rate law Ping Pong Bi Bi; pH 7.8, 37 °C; Km(2-Oxoglutarate) 0.00293 ± 0.00033 M, Km(L-Isoleucine) 0.00134 ± 0.00016 M, Vmax 0.0009333 ± 6e-05 mol s^-1 g^-1, concentration(1,4-Dithiothreitol) 0.005 M, concentration(Pyridoxal phosphate) 5e-05 M